Type: protein
Organism: Homo sapiens

Targets:
[this protein] up-regulates MAP2K1 (indirect). PMID 12270934
[this protein] up-regulates MEK1/2 (protein family) (indirect). PMID 12270934
[this protein] up-regulates the activity of [this protein] by phosphorylation at Tyr769. PMID 15629145
[this protein] up-regulates the activity of FRS2 by phosphorylation. PMID 9182757
[this protein] up-regulates the activity of GLO1 by phosphorylation at Tyr136. PMID 34838714
[this protein] up-regulates GRB2 by phosphorylation. PMID 22726438
[this protein] acts, with unknown effect, on PTEN by phosphorylation at Tyr240. PMID 22891331
[this protein] increases the expression of PPARG by transcriptional regulation (indirect). PMID 17543283

Regulator: FGFR2
Identifier: P21802
Protein name: Fibroblast growth factor receptor 2